Text mining of the figure suggests these Homo sapiens genes: PDK1, FOXO1, PDX1, MAFA, GSK3B

Caption: Schematic overview of the PGD2–GPR44 axis in human islets exposed to hyperglycaemia and proinflammatory cytokines. HG and presence of proinflammatory cytokines increases the level of PGD2 in the vicinity of islets [, ]. PGD2 signals through GPR44 and induces apoptosis in human islets via increase in caspase 3/7 activity (green arrow). Inhibition of the PGD2–GPR44 axis improves human islet viability and function via increased activation of the Akt–GSK3β signalling pathway. Inhibition of GPR44 during stress responses restores phosphorylation of FOXO1 and upregulates the expression of beta cell transcription factors, PDX-1 and MafA (grey arrows). It has been suggested that unphosphorylated FOXO1 translocates to the nucleus where it binds to PDX-1 gene and downregulates its transcription [, ]. Therefore, increased phosphorylation of FOXO1 could, at least partly, be involved in the upregulation of key beta cell transcription factors
Paper: Inhibition of the prostaglandin D2–GPR44/DP2 axis improves human islet survival and function. Shadab Abadpour, et al. Diabetologia. 2020;63(7):1355-1367. PMC7286861, F6
Pathway figure: The PGD2–GPR44 axis in human islets exposed to hyperglycaemia and proinflammatory cytokines
